Organism: Pseudomonas aeruginosa (strain ATCC 15692 / DSM 22644 / CIP 104116 / JCM 14847 / LMG 12228 / 1C / PRS 101 / PAO1)

Member: Aconitate hydratase A, gene acnA (PA1562), UniProt Q9I3F5, EC 4.2.1.3, 4.2.1.99
  citrate = D-threo-isocitrate [RHEA:10336]
  (2S,3R)-3-hydroxybutane-1,2,3-tricarboxylate = 2-methyl-cis-aconitate + H2O [RHEA:17941]
  Cofactors: [4Fe-4S] cluster
  Function: Involved in the catabolism of short chain fatty acids (SCFA) via the tricarboxylic acid (TCA)(acetyl degradation route) and probably the 2-methylcitrate cycle I (propionate degradation route). Catalyzes the reversible isomerization of citrate to isocitrate via cis-aconitate. Could catalyze the hydration of 2-methyl-cis-aconitate to yield (2R,3S)-2-methylisocitrate. The apo form of AcnA functions as a RNA-binding regulatory protein.
  Evidence for the pathway: by similarity
Member: Aconitate hydratase B, gene acnB (PA1787), UniProt Q9I2V5, EC 4.2.1.3, 4.2.1.99
  citrate = D-threo-isocitrate [RHEA:10336]
  (2S,3R)-3-hydroxybutane-1,2,3-tricarboxylate = 2-methyl-cis-aconitate + H2O [RHEA:17941]
  Cofactors: [4Fe-4S] cluster
  Evidence for the pathway: by similarity

Pathway: propanoate degradation (organic acid metabolism) in Pseudomonas aeruginosa (strain ATCC 15692 / DSM 22644 / CIP 104116 / JCM 14847 / LMG 12228 / 1C / PRS 101 / PAO1).
